Organism: Escherichia coli O157:H7

Member: Cellulose synthase catalytic subunit [UDP-forming], gene bcsA (Z4948), UniProt Q8X5L7, EC 2.4.1.12
  [(1->4)-beta-D-glucosyl](n) + UDP-alpha-D-glucose = [(1->4)-beta-D-glucosyl](n+1) + UDP + H(+) [RHEA:19929]
  Cofactors: Mg(2+)
  Regulation: Activated by bis-(3'-5') cyclic diguanylic acid (c-di-GMP).
  Location: Cell inner membrane; Multi-pass membrane protein
Member: Cyclic di-GMP-binding protein, gene bcsB (Z4947), UniProt Q8X5L8
  Location: Cell inner membrane; Single-pass type I membrane protein
  Function: Binds the cellulose synthase activator, bis-(3'-5') cyclic diguanylic acid (c-di-GMP).
Member: Putative cellulose synthase operon protein C, gene bcsC (Z4944/Z4945), UniProt Q8X5M0
  Function: Required for maximal bacterial cellulose synthesis.
Member: Endoglucanase, gene bcsZ (Z4946), UniProt Q8X5L9, EC 3.2.1.4
  Endohydrolysis of (1->4)-beta-D-glucosidic linkages in cellulose, lichenin and cereal beta-D-glucans.
  Location: Secreted
Member: Probable diguanylate cyclase DgcQ, gene dgcQ (Z3047), UniProt Q8XB92, EC 2.7.7.65
  2 GTP = 3',3'-c-di-GMP + 2 diphosphate [RHEA:24898]
  Cofactors: Mg(2+)
  Location: Cell inner membrane; Multi-pass membrane protein
  Evidence for the pathway: by similarity

Pathway: bacterial cellulose biosynthesis (glycan metabolism) in Escherichia coli O157:H7.
